Proposed model for modulations of Hippo pathway by PDEF
Prostate-Derived ETS Factor (PDEF) Modulates Yes Associated Protein 1 (YAP1) in Prostate Cancer Cells: A Potential Cross-Talk between PDEF and Hippo Signaling. Praveen Kumar Jaiswal, et al. Pharmaceuticals (Basel). 2019 Dec;12(4):181. PMC6958407, F4

Proposed model for modulations of Hippo pathway by PDEF. Our results show that PDEF increases expression and phosphorylation (Ser127) of YAP1 in prostate cancer cells. We hypothesize that PDEF might regulate YAP1 phosphorylation indirectly by modulating expression and or activities of various components of the Hippo pathway as shown. PDEF overexpression inhibits the YAP1 conserved gene signature. Dashed red lines indicate hypothetical links, while solid black lines indicate currently established pathways. The solid red line link was established for the first time in the present study.

Possible Homo sapiens genes, matched automatically to the figure's text: MST1, LATS2, LATS1, YAP1
